# Kaposi sarcoma-associated herpesvirus (KSHV)
KEGG network variation map nt06164, Homo sapiens
Category: Disease view; Viral infection

Members
HGF-MET-RAS-ERK signaling pathway (N00216): HGF -> MET -> GRB2 -> SOS -> RAS -> RAF -> MEK -> ERK
KSHV K1 to RAS-ERK signaling pathway (N00160): K1 -> RAS
IL1-IL1R-JNK signaling pathway (N00188): IL1 -> IL1R -> MYD88 -> IRAK1/4 -> TRAF6 -> TAB1/2/3 -> TAK1 -> MKK4/7 -> JNK -> AP1
KSHV K15 to JNK signaling pathway (N00189): K15 -> MKK4/7
IL1-IL1R-p38 signaling pathway (N00186): IL1 -> IL1R -> MYD88 -> IRAK1/4 -> TRAF6 -> TAB1/2/3 -> TAK1 -> MKK3/6 -> MAPK14 -> MK2 -| TTP
KSHV Kaposin B to p38 signaling pathway (N00187): MAPK14 -> (MK2+K12) -| TTP
IGF-IGFR-PI3K-NFKB signaling pathway (N00182): IGF1 -> IGF1R -> PI3K -> PIP3 -> AKT -> IKK -> NFKBIA -> NFKB
KSHV K1 to PI3K-NFKB signaling pathway (N00179): K1 -> PI3K
EGF-EGFR-RAS-PI3K signaling pathway (N00030): EGF -> EGFR -> GRB2 -> SOS -> RAS -> PI3K -> PIP3 -> AKT -| BAD
KSHV K1 to PI3K signaling pathway (N00159): K1 -> PI3K
Wnt signaling pathway (N00056): WNT -> (FZD+LRP5/6) -> (DVL+FRAT) -| (GSK3B+AXIN+APC) -| CTNNB1 -> TCF/LEF => (MYC,CCND1)
KSHV LANA to Wnt signaling pathway (N00175): LANA -| GSK3B -| CTNNB1 -> TCF/LEF => CCND1
Cytokine-Jak-STAT signaling pathway (N00053): Cytokine -> Receptor -> JAK -> STAT => PIM1
KSHV vIL-6 to Jak-STAT signaling pathway (N00181): vIL6 -> IL6ST -> JAK2 -> STAT3
EGF-EGFR-PLCG-calcineurin signaling pathway (N00147): EGF -> EGFR -> PLCG -> IP3 -> Ca2+ -> CALM == CN -> NFAT
KSHV K1 to PLCG-calcineurin signaling pathway (N00180): K1 -> PLCG2
KSHV K15 to PLCG-calcineurin signaling pathway (N00172): K15 -> PLCG1
TLR3-IRF7 signaling pathway (N00148): TLR3 -> TICAM1 -> TRAF3 -> (IKBKE+TBK1) -> IRF7 => IFNA
KSHV vIRF3 to TLR3-IRF7 signaling pathway (N00162): vIRF3 -| IRF7
KSHV KIE1/2 to TLR3-IRF7 signaling pathway (N00163): (KIE1,KIE2) -| IRF7
TLR3-IRF3 signaling pathway (N00149): TLR3 -> TICAM1 -> TRAF3 -> (IKBKE+TBK1) -> IRF3 -> (CREBBP,EP300) => IFNB1
KSHV vIRF1/2 to TLR3-IRF3 signaling pathway (N00161): (IRF1,IRF2,K8) -| IRF3
Classical pathway of complement cascade, C4/C2 to C3 convertase formation (N01487): [C4,C2] -- ((C1QA,C1QB,C1QC)+C1R+C1S) -> [C4b,C2a] -> (C4b+C2a)
KSHV Kaposin to alternative pathway of complement cascade (N00213): KCP -| C4b
Type I IFN signaling pathway (N00150): (IFNA,IFNB1) -> (IFNAR1+IFNAR2) -> (JAK1,TYK2) -> (STAT1+STAT2+IRF9) => (IRF7,EIF2AK2)
KSHV vIRF2 to IFN signaling pathway (N00261): vIRF2 -| (STAT1+STAT2+IRF9)
TNF-NFKB signaling pathway (N00151): TNF -> TNFRSF1A -> (RIPK1+TRADD+TRAF2/5) -> (TAB1/2/3+TAK1) -> IKK -> NFKBIA -> NFKB
KSHV vFLIP to TNF-NFKB signaling pathway (N00174): vFLIP -> TRAF2 -> IKK -> NFKBIA -> NFKB
KSHV K15 to TNF-NFKB signaling pathway (N00173): K15 -> TRAF2 -> TAK1 -> IKK -> NFKBIA -> NFKB
KSHV vFLIP to NFKB signaling pathway (N00171): vFLIP -> IKK -> NFKBIA -> NFKB
CXCR-GNB/G-ERK signaling pathway (N00152): CXCL8 -> CXCR2 -> GNB/G -> RAS -> RAF1 -> MEK -> ERK
KSHV vGPCR to GNB/G-ERK signaling pathway (N00157): vGPCR -> GNB/G
CCR/CXCR-GNB/G-PI3K-RAC signaling pathway (N00153): (CC,CXC) -> (CCR,CXCR) -> GNB/G -> PI3Kgamma -> PREX1 -> RAC1
KSHV vCCL1/2/3 to CCR signaling pathway (N00462): (vCCL1,vCCL2,vCCL3) -> (CCR3,CCR4,CCR8)
KSHV vCCL2 to CCR signaling pathway (N00212): vCCL2 -| (CCR1,CCR5)
KSHV vGPCR to GNB/G-PI3K-JNK signaling pathway (N00178): vGPCR -> GNB/G
CXCR-GNB/G-PI3K-AKT signaling pathway (N00154): CXCL8 -> CXCR2 -> GNB/G -> PI3Kgamma -> PIP3 -> AKT -> MTOR
KSHV vGPCR to GNB/G-PI3K-AKT signaling pathway (N00158): vGPCR -> GNB/G
Antigen processing and presentation by MHC class I molecules (N00363): TAP1/2 == TAPBP == (PDIA3+CALR) -> (MHCI+B2M)
KSHV MIR1/2 to antigen processing and presentation by MHC class I molecules (N00184): (MIR1,MIR2) -| MHCI
KSHV MIR2 to cell surface molecule-endocytosis (N00185): MIR2 -| (ICAM1,CD86,MICA,MICB,CLEC2B,IFNGR1)
Autophagy-vesicle nucleation/elongation/maturation, mTORC1-PI3KC3-C1 (N00155): mTORC1 -> ULK1_complex -> PI3KC3-C1
KSHV vBCL2 to autophagy-vesicle nucleation (N00177): vBCL2 -| (BECN1+PIK3C3+ATG14)
Autophagy-vesicle nucleation/elongation/maturation, LC3-II formation (N00156): LC3 -- ATG4 >> ATG7 >> ATG3 >> (ATG12+ATG5+ATG16L1) -> LC3-II
KSHV vFLIP to autophagy-vesicle elongation (N00176): vFLIP -| ATG3
MDM2-p21-Cell cycle G1/S (N00066): CDKN2A -| MDM2 -| TP53 => CDKN1A -| (CCND+CDK4/6) -> RB1 // E2F
KSHV vIRF1/3 to p21-cell cycle G1/S (N00167): (vIRF1,vIRF3) -| TP53
KSHV LANA to p21-cell cycle G1/S (N00169): LANA -| TP53
KSHV vCyclin to cell cycle G1/S (N00168): vCyclin -> CDK4/6 -> RB1 // E2F
KSHV LANA to cell cycle G1/S (N00170): LANA -> RB1 // E2F
Crosstalk between extrinsic and intrinsic apoptotic pathways (N00146): (FASLG,TNFSF10) -> (FAS,TNFRSF10B) -> FADD -> (CASP8,CASP10) -> BID -> (BAX,BAK1) -> CYCS == APAF1 -> CASP9 -> (CASP3,CASP7)
KSHV vFLIP to crosstalk between extrinsic and intrinsic apoptotic pathways (N00166): vFLIP -| CASP8P3
KSHV vBCL2 to crosstalk between extrinsic and intrinsic apoptotic pathways (N00164): vBCL2 -| (BAX,BAK1)
KSHV vIAP to crosstalk between extrinsic and intrinsic apoptotic pathways (N00165): vIAP -| CASP3

Diseases
Kaposi sarcoma (H00041)

Cross-references
PATH: hsa05167
GN: T40081
